Pathway: L-tryptophan biosynthesis
Organism: Nitrosospira multiformis (strain ATCC 25196 / NCIMB 11849 / C 71)

Class: Amino-acid biosynthesis

Sub-pathway: L-tryptophan from chorismate
Step 2 of 5: Anthranilate phosphoribosyltransferase, gene trpD (Nmul_A2563), UniProt Q2Y5W9, EC 2.4.2.18
  N-(5-phospho-beta-D-ribosyl)anthranilate + diphosphate = 5-phospho-alpha-D-ribose 1-diphosphate + anthranilate [RHEA:11768]
  Cofactors: Mg(2+)
  Function: Catalyzes the transfer of the phosphoribosyl group of 5-phosphorylribose-1-pyrophosphate (PRPP) to anthranilate to yield N-(5'-phosphoribosyl)-anthranilate (PRA).
  Evidence for the pathway: by sequence model
Step 3 of 5: N-(5'-phosphoribosyl)anthranilate isomerase, gene trpF (Nmul_A1913), UniProt Q2Y7R3, EC 5.3.1.24
  N-(5-phospho-beta-D-ribosyl)anthranilate = 1-(2-carboxyphenylamino)-1-deoxy-D-ribulose 5-phosphate [RHEA:21540]
  Evidence for the pathway: by sequence model
Step 5 of 5: Tryptophan synthase alpha chain, gene trpA (Nmul_A1911), UniProt Q2Y7R5, EC 4.2.1.20
  (1S,2R)-1-C-(indol-3-yl)glycerol 3-phosphate + L-serine = D-glyceraldehyde 3-phosphate + L-tryptophan + H2O [RHEA:10532]
  Evidence for the pathway: by sequence model
Step 5 of 5: Tryptophan synthase beta chain, gene trpB (Nmul_A1912), UniProt Q2Y7R4, EC 4.2.1.20
  (1S,2R)-1-C-(indol-3-yl)glycerol 3-phosphate + L-serine = D-glyceraldehyde 3-phosphate + L-tryptophan + H2O [RHEA:10532]
  Cofactors: pyridoxal 5'-phosphate
  Evidence for the pathway: by sequence model
